Caption: NPR1-mediated signaling pathway in Cymbidium orchid. Stress and phytohormones are represented by ellipses; genes are represented by rectangles; and lines before rectangles represent the transcriptional regulatory regions. Lines with an arrow represent the promotion of mRNA transcript, and those with a perpendicular bar represent repression. Red lines indicate the regulation or transportation demonstrated in this study.
Paper: Identification and Characterization of NPR1 and PR1 Homologs in Cymbidium orchids in Response to Multiple Hormones, Salinity and Viral Stresses. Rui Ren, et al. Int J Mol Sci. 2020 Mar;21(6):1977. PMC7139473, F9
Pathway figure: NPR1-mediated signaling pathway in Cymbidium orchid
